EC 2.7.6.2: thiamine diphosphokinase (BRENDA) (part 2 of 2)
Reaction: ATP + thiamine = AMP + thiamine diphosphate

pH optimum:
- 7; Arabidopsis thaliana [Ajjawi 2007]
- 7 (isozymes TPK1 or TPK2); Arabidopsis thaliana [Ajjawi 2007]
- 7.1-7.3; Glycine max [Molin 1980]
- 7.3; Glycine max [Howle 1991]
- 7.5 (assay at); Homo sapiens [Banka 2014]
- 8-9; Petroselinum crispum [Mitsuda 1975b]
- 8-9 (in Tris buffer); Petroselinum crispum [Mitsuda 1979]
- 8.3-9.3 (in 0.028 M phosphate/glycylglycine buffer); Sus scrofa [Peterson 1975]
- 8.5 (PfTPK); Plasmodium falciparum [Eschbach 2006]
- 9; Paracoccus denitrificans [Sanemori 1980]

pH range:
- 6-8; Arabidopsis thaliana [Ajjawi 2007]
- 6.4-8 (pH 6.4: about 40% of maximal activity, pH 8.0: about 50% of maximal activity); Glycine max [Molin 1980]
- 6.8-9.3 (pH 6.8: about 65% of maximal activity, pH 8.3-9.3: optimum); Sus scrofa [Peterson 1975]

Temperature optimum:
- 37 °C; Plasmodium falciparum [Eschbach 2006]
- 37 °C (AtTPK2); Arabidopsis thaliana [Ajjawi 2007]
- 37 °C (assay at); Homo sapiens [Banka 2014]
- 37 °C (isozyme TPK2); Arabidopsis thaliana [Ajjawi 2007]
- 40 °C; Paracoccus denitrificans [Sanemori 1980]
- 45 °C (AtTPK1); Arabidopsis thaliana [Ajjawi 2007]
- 45 °C (isozyme TPK1); Arabidopsis thaliana [Ajjawi 2007]

Temperature range:
- 37-50 °C (37°C: optimal activity of TPK2, 50°C: TPK2 is completely inactive); Arabidopsis thaliana [Ajjawi 2007]
- 45-55 °C (TPK1); Arabidopsis thaliana [Ajjawi 2007]
- 50 °C (AtTPK2 is completely inactive); Arabidopsis thaliana [Ajjawi 2007]
- 55 °C (AtTPK1 is still active); Arabidopsis thaliana [Ajjawi 2007]

pI:
- 4.2 (isoelectric focusing); Sus scrofa [Peterson 1975]
- 4.5 (isoelectric focusing); Petroselinum crispum [Mitsuda 1979]

Thermal stability:
- 50 °C (inactivation of isozyme TPK2); Arabidopsis thaliana [Ajjawi 2007]
- 55 °C (isozyme TPK1 shows remaining activity); Arabidopsis thaliana [Ajjawi 2007]

Stability:
- the enzyme becomes increasingly unstable with progressive purification; Saccharomyces cerevisiae [Steyn-Parve 1952]

Crystal structure:
- complexed with thiamin diphosphate-Mg2+ or thiamin-Mg2+, hanging drop vapor diffusion method, using 1.15-1.3 M sodium citrate, 0.1 M Na-HEPES, pH 8.6, at 22°C; Mus musculus [Liu 2011]
- Crystallization experiments were set up by incubating mouse TPK with pyrithiamine and MgATP2- prior to adding the equilibrium mixture of enzyme, substrate, and products to the previously determined crystallization conditions.; Mus musculus [Liu 2006]
- hanging-drop vapor diffusion method, crystals of the complex of native recombinant enzyme with thiamine; Saccharomyces cerevisiae [Baker 2001]
- purified recombinant enzyme in complex with ATP analogue AMP-PNP and thiamine, hanging drop vapor diffusion method, mixing of 500 nl of protein solution with 500 nl of reservoir solution containing 17.5-20% PEG 4000, 0.2 M MgCl2 , 0.1 M Tris, and 20% glycerol, pH 7.0-pH 7.5, and equilibration against 1 ml or reservoir solution, X-ray diffraction structure determination and analysis at 1.96-2.1 A resolution; Candida albicans [Santini 2008]
- recombinant enzyme, hanging drop vapor diffusion method; Mus musculus [Timm 2001]

Cloning:
- Escherichia coli strain KL21 (DE3)pLysS is transformed with the expression vector coding for a histidine-tagged wild-type or mutant hTPK1; Homo sapiens [Onozuka 2003]
- expressed in Escherichia coli BL21 cells; Mus musculus [Liu 2011]
- gene CA1462, expression in Escherichia coli; Candida albicans [Santini 2008]
- gene tnr3; Schizosaccharomyces pombe [Frankhauser 1995]
- gene TPK1, TPK1 Sanger sequencing analysis, recombinant expression of His-tagged wild-type and mutant enzymes in Escherichia coli strain BL21(DE3)pLysS; Homo sapiens [Banka 2014]
- isozymes TPK1 and TPK2, DNA and amino acid sequence determination and analysis, phylogenetic analysis, expression in Escherichia coli strain BL21, expression of fluorescent tagged isozymes in cytosol of mesophyll protoplasts; Arabidopsis thaliana [Ajjawi 2007]
- overexpression in Escherichia coli; Saccharomyces cerevisiae [Melnick 2003]
- TPK1; Homo sapiens [Zhao 2001]
- TPK1 gene, located in 7q34-36, genotyping in 964 individuals from 220 families of European ancestry revealing an association between maternal rs228584 genotype and offspring birth weight; Homo sapiens [Fradin 2007]

Purification:
- nickel-chelate chromatography; Mus musculus [Liu 2011]
- partial; Saccharomyces cerevisiae, Sus scrofa, Glycine max [Steyn-Parve 1952, Peterson 1975, Molin 1980]
- recombinant CA1462 from Escherichia coli; Candida albicans [Santini 2008]
- recombinant His-tagged wild-type and mutant enzymes from Escherichia coli strain BL21(DE3)pLysS by cobalt affinity chromatography; Homo sapiens [Banka 2014]

Application:
- Administration of oxythiamine to animals produces primarily metabolic aberrations such as lethargy and anorexia while the administration of pyrithiamine to animals produces neurological problems similar to Wernicke-Korsakoff Syndrome.; Mus musculus [Liu 2006]
- medicine (Malaria is a devastating and quite often deadly parasitic disease, resulting in significant public health problems in the tropics. The inevitable emergence of drug-resistant forms requires the continuous discovery and development of new antimalarials. These drugs should only target the parasite, with only harmless or no effects on the human host. Thus, ideal drug targets would be peculiarities in the parasite metabolism, such as vitamin B1 and B6 biosyntheses that are absent in its host.); Plasmodium falciparum [Eschbach 2006]
- medicine (TPK1 is post-transcriptionally upregulated in cancer cells following hypoxic exposure. TPK1 expression is also adaptively upregulated following alterations of redox status by chemotherapeutic and antioxidant treatments. Despite upregulation by hypoxia, intracellular TPP levels are reduced. This loss was reversed by treatment with cell-permeable antioxidants and corresponds with reduced ROS production and enhanced cellular proliferation during supplemental thiamine conditions. siRNA-mediated knockdown of TPK1 directly enhances basal ROS levels and reduces tumor cell proliferation); Homo sapiens [Jonus 2018]

Names used:
- At1g02880 (AtTPK1); Arabidopsis thaliana [Ajjawi 2007]
- At2g44750 (AtTPK2); Arabidopsis thaliana [Ajjawi 2007]
- CA1462; Candida albicans [Santini 2008]
- Plasmodium falciparum thiamine pyrophosphokinase; Plasmodium falciparum [Eschbach 2006]
- pyrophosphokinase; Saccharomyces cerevisiae, Schizosaccharomyces pombe, Plasmodium falciparum [Eschbach 2006]
- TDPK; Homo sapiens [Krautwald 2011]
- thiamin pyrophosphokinase; Saccharomyces cerevisiae, Arabidopsis thaliana, Oncorhynchus mykiss, Mus musculus [Melnick 2003, Ajjawi 2007, Yuge 2012, Liu 2011]
- thiamine diphosphokinase; Homo sapiens [Krautwald 2011]
- thiamine pyrophokinase; Rattus norvegicus [Fraccascia 2007]
- thiamine pyrophosphokinase; Saccharomyces cerevisiae, Schizosaccharomyces pombe, Plasmodium falciparum, Rattus norvegicus, Mus musculus, Homo sapiens, Candida albicans [Eschbach 2006, Fraccascia 2007, Liu 2006, Fradin 2007, Santini 2008, Banka 2014, Parkhomenko 2017]
- thiamine pyrophosphokinase (encoded by tpk-1); Caenorhabditis elegans [de Jong 2004]
- TPK; Rattus norvegicus, Mus musculus, Arabidopsis thaliana, Candida albicans, Oncorhynchus mykiss [Fraccascia 2007, Ajjawi 2007, Santini 2008, Yuge 2012, Liu 2011, Parkhomenko 2017]
- Tpk1; Homo sapiens [Fradin 2007, Banka 2014, Jonus 2018]
- YcfN; Salmonella enterica [Otte 2007]

References:
[Steyn-Parve 1952] Steyn-Parve, E.P. Partial purification and properties of thiaminokinase from yeast (1952), Biochim. Biophys. Acta, 8, 310-324.
[Onozuka 2003] Onozuka, M.; Nosaka, K. Steady-state kinetics and mutational studies of recombinant human thiamin pyrophosphokinase (2003), J. Nutr. Sci. Vitaminol., 49, 156-162.
[Howle 1991] Howle, P.K.W.; Fites, R.C. GTP-specific pyrophosphorylation of thiamin in dark-grown soybean (Glycine max) seddling axes (1991), Physiol. Plant., 81, 24-30.
[Mitsuda 1975b] Mitsuda, H.; Takii, Y.; Kimikazu, I.; Yasumoto, K. Purification and properties of thiamine pyrophosphokinase from parsely leaf (1975), J. Nutr. Sci. Vitaminol., 21, 103-115.
[Mitsuda 1979] Mitsuda, H.; Takii, Y.; Iwami, K.; Yasumoto, K.; Nakajima, K. Enzymatic formation of thiamine pyrophosphate in plants (1979), Methods Enzymol., 62, 107-111.
[Sanemori 1980] Sanemori, H.; Kawasaki, T. Purification and properties of thiamine pyrophosphokinase in Paracoccus denitrificans (1980), J. Biochem., 88, 223-230.
[Peterson 1975] Peterson, J.W.; Gubler, C.J.; Kuby, S.A. Partial purification and properties of thiamine pyrophosphokinase from pig brain (1975), Biochim. Biophys. Acta, 397, 377-394.
[Molin 1980] Molin, W.T.; Fites, R.C. Isolation and characterization of thiamin pyrophosphotransferase from Glycine max seedlings (1980), Plant Physiol., 66, 308-312.
[Baker 2001] Baker, L.J.; Dorocke, J.A.; Harris, R.A.; Timm, D.E. The crystal structure of yeast thiamin pyrophosphokinase (2001), Structure, 9, 539-546.
[Zhao 2001] Zhao, R.; Gao, F.; Goldman, I.D. Molecular cloning of human thiamin pyrophosphokinase (2001), Biochim. Biophys. Acta, 1517, 320-322.
[Timm 2001] Timm, D.E.; Liu, J.; Baker, L.J.; Harris, R.A. Crystal structure of thiamin pyrophosphokinase (2001), J. Mol. Biol., 310, 195-204.
[Frankhauser 1995] Frankhauser, H.; Zurlinden, A.; Schweingruber, A.M.; Edenharter, E.; Schweingruber, M.E. Schizosaccharomyces pombe thiamin pyrophosphokinase is encoded by gene tnr3 and is a regulator of thiamin metabolism, phosphate metabolism, mating, and growth (1995), J. Biol. Chem., 270, 28457-28462.
[Melnick 2003] Melnick, J.S.; Sprinz, K.I.; Reddick, J.J.; Kinsland, C.; Begley, T.P. An efficient enzymatic synthesis of thiamin pyrophosphate (2003), Bioorg. Med. Chem. Lett., 13, 4139-4141.
[de Jong 2004] de Jong, L.; Meng, Y.; Dent, J.; Hekimi, S. Thiamine pyrophosphate biosynthesis and transport in the nematode Caenorhabditis elegans (2004), Genetics, 168, 845-854.
[Eschbach 2006] Eschbach, M.L.; Mueller, I.B.; Gilberger, T.W.; Walter, R.D.; Wrenger, C. The human malaria parasite Plasmodium falciparum expresses an atypical N-terminally extended pyrophosphokinase with specificity for thiamine (2006), Biol. Chem., 387, 1583-1591.
[Fraccascia 2007] Fraccascia, P.; Sniekers, M.; Casteels, M.; Van Veldhoven, P.P. Presence of thiamine pyrophosphate in mammalian peroxisomes (2007), BMC Biochem., 8, 10.
[Otte 2007] Otte, M.M.; Woodson, J.D.; Escalante-Semerena, J.C. The thiamine kinase (YcfN) enzyme plays a minor but significant role in cobinamide salvaging in Salmonella enterica (2007), J. Bacteriol., 189, 7310-7315.
[Liu 2006] Liu, J.; Timm, D.E.; Hurley, T.D. Pyrithiamine as a substrate for thiamine pyrophosphokinase (2006), J. Biol. Chem., 281, 6601-6607.
[Ajjawi 2007] Ajjawi, I.; Rodriguez Milla, M.A.; Cushman, J.; Shintani, D.K. Thiamin pyrophosphokinase is required for thiamin cofactor activation in Arabidopsis (2007), Plant Mol. Biol., 65, 151-162.
[Fradin 2007] Fradin, D.; Bougneres, P. Three common intronic variants in the maternal and fetal thiamine pyrophosphokinase gene (TPK1) are associated with birth weight (2007), Ann. Hum. Genet., 71, 578-585.
[Santini 2008] Santini, S.; Monchois, V.; Mouz, N.; Sigoillot, C.; Rousselle, T.; Claverie, J.; Abergel, C. Structural characterization of CA1462, the Candida albicans thiamine pyrophosphokinase (2008), BMC Struct. Biol., 8, 33.
[Yuge 2012] Yuge, S.; Richter, C.A.; Wright-Osment, M.K.; Nicks, D.; Saloka, S.K.; Tillitt, D.E.; Li, W. Identification of the thiamin pyrophosphokinase gene in rainbow trout: characteristic structure and expression of seven splice variants in tissues and cell lines and during embryo development (2012), Comp. Biochem. Physiol. B, 163, 193-202.
[Liu 2011] Liu, J.Y.; Hurley, T.D. A new crystal form of mouse thiamin pyrophosphokinase (2011), Int. J. Biochem. Mol. Biol., 2, 111-118.
[Krautwald 2011] Krautwald, M.; Leech, D.; Horne, S.; Steele, M.L.; Forbes, J.; Rahmadi, A.; Griffith, R.; Muench, G. The advanced glycation end product-lowering agent ALT-711 is a low-affinity inhibitor of thiamine diphosphokinase (2011), Rejuvenation Res., 14, 383-391.
[Banka 2014] Banka, S.; de Goede, C.; Yue, W.W.; Morris, A.A.; von Bremen, B.; Chandler, K.E.; Feichtinger, R.G.; Hart, C.; Khan, N.; Lunzer, V.; Matakovi?, L.; Marquardt, T.; Makowski, C.; Prokisch, H.; Debus, O.; Nosaka, K.; Sonwalkar, H.; Zimmermann, F.A.; Sperl, W.; Mayr, J.A. Expanding the clinical and molecular spectrum of thiamine pyrophosphokinase deficiency: a treatable neurological disorder caused by TPK1 mutations (2014), Mol. Genet. Metab., 113, 301-306.
[Jonus 2018] Jonus, H.C.; Hanberry, B.S.; Khatu, S.; Kim, J.; Luesch, H.; Dang, L.H.; Bartlett, M.G.; Zastre, J.A. The adaptive regulation of thiamine pyrophosphokinase-1 facilitates malignant growth during supplemental thiamine conditions (2018), Oncotarget, 9, 35422-35438 .
[Parkhomenko 2017] Parkhomenko, Y.; Pavlova, A.; Mejenskaya, O.; Stepanenko, S.; Chekhivska, L. Thiamine diphosphate synthesis and redox state indicator in the rat brain during B1 hypovitaminosis (2017), Ukr. Biochem. J., 89, 84-95.